MNXR148777: protein-glucosylgalactosylhydroxylysine glucosidase

Reaction: (5R)-5-O-(beta-D-galactosyl)-5-hydroxy-L-lysine residue + D-glucose = (5R)-5-O-[alpha-D-glucosyl-(1->2)-beta-D-galactosyl]-5-hydroxy-L-lysine residue + H2O
Mass and charge balanced.
Compounds:
- (5R)-5-O-(beta-D-galactosyl)-5-hydroxy-L-lysine residue (MNXM12753; chebi:133443), C12H23N2O7*2, charge 1, SMILES [*]N[C@@H](CC[C@H](C[NH3+])O[C@@H]1O[C@H](CO)[C@H](O)[C@H](O)[C@H]1O)C([*])=O
- D-glucose (MNXM1364061; chebi:4167), C6H12O6, charge 0, SMILES OC[C@H]1OC(O)[C@H](O)[C@@H](O)[C@@H]1O
- (5R)-5-O-[alpha-D-glucosyl-(1->2)-beta-D-galactosyl]-5-hydroxy-L-lysine residue (MNXM4937; chebi:133452), C18H33N2O12*2, charge 1, SMILES [*]N[C@@H](CC[C@H](C[NH3+])O[C@@H]1O[C@H](CO)[C@H](O)[C@H](O)[C@H]1O[C@H]1O[C@H](CO)[C@@H](O)[C@H](O)[C@H]1O)C([*])=O
- H2O (WATER; mnx:WATER), H2O, charge 0, SMILES [H]O[H]
EC numbers: 3.2.1.107 (protein-glucosylgalactosylhydroxylysine glucosidase)

The same reaction in each source database:
- MetaCyc 3.2.1.107-RXN: a [procollagen]-(5R)-5-O-[alpha-D-glucosyl-(1->2)-beta-D-galactosyl]-5-hydroxy-L-lysine + H2O => a [procollagen]-(5R)-5-O-(beta-D-galactosyloxy)-L-lysine + D-glucopyranose
